Type: protein
Organism: Homo sapiens

Targets:
- [this protein] up-regulates the quantity of beta-D-fructofuranose 1,6-bisphosphate(4-) (small molecule) by chemical modification. PMID 16051738
- [this protein] down-regulates the quantity of β-D-fructose 6-phosphate (small molecule) by chemical modification. PMID 16051738

Regulator: PFKL
Identifier: P17858
Protein name: ATP-dependent 6-phosphofructokinase, liver type